TCR (Transcription coupled repair)
Signalling relations curated in SPIKE. Organism: Homo sapiens.
Promote cell survival through timely restoration of transcription (i.e., by rapid removal of RNA polymerase II-blocking lesions from the transcribed strands of active genes

- Upstream: ICL activates (+) TCR [Zheng 2003, PMID 12509472]